A KEGG ortholog group

[Pathways]
* Cytokine-cytokine receptor interaction (map04060)

[Diseases]
* Lymphoproliferative syndrome (H01970)

[Functional classification]
* KEGG Orthology (KO) > Brite Hierarchies > Protein families: signaling and cellular processes > Cytokine receptors
* KEGG Orthology (KO) > Brite Hierarchies > Protein families: signaling and cellular processes > CD molecules
* Cytokine receptors > Tumor necrosis factor receptors > TNF receptor superfamily
* CD molecules > Proteins

Name of this ortholog: tumor necrosis factor receptor superfamily member 7
KEGG ortholog K05144
Symbol: TNFRSF7, CD27

[Genes in model organisms]
* Homo sapiens (human): CD27
* Mus musculus (house mouse): Cd27
* Rattus norvegicus (rat): Cd27

[Cross-references]
* GO: 0005031

[References]
* Camerini D et al. The T cell activation antigen CD27 is a member of the nerve growth factor/tumor necrosis factor receptor gene family. J Immunol 147:3165-9 (1991) PMID:1655907
* Prasad KV et al. CD27, a member of the tumor necrosis factor receptor family, induces apoptosis and binds to Siva, a proapoptotic protein. Proc Natl Acad Sci U S A 94:6346-51 (1997) PMID:9177220
